Organism: Homo sapiens
Modification: phosphorylation

Substrates and sites (the sources may list a subunit or partner of the modifying enzyme):
MAPT: Ser179 [KEA; PMID 8999860]; Ser204 [KEA; PMID 10090741, 12387894, 7706316, 8999860, 9735171, 9771888, 9832145]; Ser227 [KEA; PMID 8999860]; Ser237 [KEA; PMID 8999860]; Ser247 [KEA; PMID 7706316, 8999860]; Ser262 [KEA; PMID 10090741, 12387894, 7706316, 8999860, 9735171, 9771888, 9832145]; Ser263 [KEA; PMID 11104762, 8999860]; Ser285 [KEA; PMID 8999860]; Ser294 [KEA; PMID 11104762, 8999860]; Ser305 [KEA; PMID 7706316, 8999860]; Ser352 [KEA; PMID 11104762, 8999860]; Ser554 [KEA; PMID 8999860]; Ser572 [HPRD, PhosphoSite, phosphoELM]; Ser579 [KEA; PMID 10090741, 12387894, 7706316, 8999860, 9735171, 9771888, 9832145]; Ser597 [HPRD, PhosphoSite, phosphoELM]; Ser602 [KEA; PMID 8999860]; Ser620 [PhosphoSite, phosphoELM]; Ser622 [KEA; PMID 7706316, 8999860]; Ser640 [HPRD, PhosphoSite, phosphoELM]; Ser669 [KEA; PMID 11104762, 8999860]; Ser687 [HPRD, PhosphoSite, phosphoELM]
PHKA1: Ser972 [HPRD, KEA, PhosphoSite, phosphoELM; PMID 10487978, 2108025]; Ser985 [HPRD, KEA, PhosphoSite, phosphoELM; PMID 10487978, 2108025]; Ser1007 [HPRD, KEA, phosphoELM; PMID 10487978, 2108025]; Ser1018 [HPRD, KEA, PhosphoSite, phosphoELM; PMID 10487978, 10937878, 2108025]
PHKG1: Ser31 [HPRD, KEA, PhosphoSite, phosphoELM; PMID 7935360]; Ser82 [HPRD, KEA, phosphoELM; PMID 7935360]
PYGB: Ser15 [HPRD, KEA, PhosphoSite, phosphoELM; PMID 17081983, 9362479]
PYGL: Ser15 [SIGNOR; PMID 22225877]
PYGM: Ser15 [HPRD, KEA, PhosphoSite, SIGNOR, phosphoELM; PMID 16083285, 75187414, 22225877]
SIK3: Thr469 [PhosphoSite]; Ser551 [PhosphoSite]

Enzyme: PHKG2
Protein name: Phosphorylase b kinase gamma catalytic chain, liver/testis isoform